MNXR181646: alcohol dehydrogenase [NAD(P)+]

Reaction: (S)-propane-1,2-diol (MNXM1255) + NADP(+) (MNXM5) = methylglyoxal (MNXM310) + NADPH (MNXM738702)
Not balanced or not checked.
EC numbers: 1.1.1.71 (alcohol dehydrogenase [NAD(P)(+)])

The same reaction in each source database:
- ModelSEED rxn36326 (alcohol dehydrogenase [NAD(P)+]; ALCOHOL-DEHYDROGENASE-NADP+-RXN.c.metaexp.METHYL-GLYOXAL_NADP_NADPH_PROPANE-1-2-DIOL; alcohol dehydrogenase [NAD(P)]; alcohol:NAD(P)+ oxidoreductase; aldehyde reductase (NADPH/NADH); retinal reductase): NADP + (S)-Propane-1,2-diol = NADPH + 3 H+ + 2-Oxopropanal
